Relations of Homo sapiens icosanoyl-CoA(4-) in HumanCyc, through Pathway Commons
The pairs below are inferred automatically from reactions and complexes. Any citations are for those, not for the pair itself.

icosanoyl-CoA(4-) is used to produce N-eicosanoylsphinganine.
icosanoyl-CoA(4-) reacts with dodecan-1-ol; sphinganine(1+).